One subsystem of Richards2016 - Genome-scale metabolic reconstruction of Methanococcus maripaludis (iMR539) (BioModels BIOMD0000001099), a genome-scale metabolic model of Methanococcus maripaludis: 18 reactions and 9 genes.

- ATP + UDP ⇌ ADP + UTP in the cytosol. ATP:nucleoside-diphosphate phosphatransferase (EC 2.7.4.6), encoded by MMP0283.
- ATP + NH3 + UTP ⇌ 2 H+ + Phosphate + ADP + CTP in the cytosol. UTP:ammonia ligase(ADP-forming) (EC 6.3.4.2), encoded by MMP0893.
- ATP + CDP ⇌ ADP + CTP in the cytosol. ATP:nucleoside-diphosphate phosphatransferase (EC 2.7.4.6), encoded by MMP0283.
- H2O + ATP + L-Glutamine + UTP → 2 H+ + Phosphate + ADP + CTP + L-Glutamate in the cytosol. UTP:ammonia ligase(ADP-forming) (EC 6.3.4.2), encoded by MMP0893.
- ATP + dADP ⇌ ADP + dATP in the cytosol. ATP:nucleoside-diphosphate phosphatransferase (EC 2.7.4.6), encoded by MMP0283.
- H2O + UppppU → UMP + UTP in the cytosol. P1,P4-Bis(5'-nucleosyl)-tetraphosphate nucleotidohydrolase (EC 3.6.1.17), encoded by MMP0331.
- ATP + dCMP ⇌ ADP + dCDP in the cytosol. ATP:CMP phosphotransferase (EC 2.7.4.14), encoded by MMP0626.
- ATP + dCDP ⇌ ADP + dCTP in the cytosol. ATP:nucleoside-diphosphate phosphatransferase (EC 2.7.4.6), encoded by MMP0283.
- ATP + CMP ⇌ ADP + CDP in the cytosol. ATP:CMP phosphotransferase (EC 2.7.4.14), encoded by MMP0626.
- H+ + H2O + 5-Methylcytosine → NH3 + Thymine in the cytosol. 5-Methylcytosine aminohydrolase (EC 3.5.4.1), encoded by MMP0869.
- H+ + trdox + NADPH ⇌ trdrd + NADP in the cytosol. TRDR (EC 1.6.4.5, 1.8.1.9), encoded by MMP0959.
- ATP + dGDP ⇌ ADP + dGTP in the cytosol. ATP:nucleoside-diphosphate phosphatransferase (EC 2.7.4.6), encoded by MMP0283.
- ATP + GDP ⇌ ADP + GTP in the cytosol. ATP:nucleoside-diphosphate phosphatransferase (EC 2.7.4.6), encoded by MMP0283.
- dUMP + 5,10-Methylenetetrahydromethanopterin ⇌ dTMP + 7,8-Dihydromethanopterin in the cytosol. 5,10-Methylenetetrahydromethanopterin dUMP C-methyltransferase, encoded by MMP1379 and MMP0986.
- ATP + dTMP ⇌ ADP + dTDP in the cytosol. ATP:dTMP phosphotransferase (EC 2.7.4.12, 2.7.4.9), encoded by MMP1034.
- ATP + dTDP ⇌ ADP + TTP in the cytosol. ATP:nucleoside-diphosphate phosphatransferase (EC 2.7.4.6), encoded by MMP0283.
- ATP + IDP ⇌ ADP + ITP in the cytosol. ATP:nucleoside-diphosphate phosphatransferase (EC 2.7.4.6), encoded by MMP0283.
- ITP + Cytidine ⇌ CMP + IDP in the cytosol. ITP:cytidine 5'-phosphotransferase (EC 2.7.1.48), encoded by MMP0626.

Subsystem: Pyrimidine Conversions